TPD52L3: innate immunity interactions
Curated in InnateDB. Organism: Homo sapiens.

- APP interacts with TPD52L3 (physical association). protein array, PMID 21832049